PathWhiz transport with no transporter recorded (Homo sapiens)

Linoleic acid: Extracellular Space => Cytoplasm
Se-Methylselenocysteine: Extracellular Space => Cytoplasm
Selenite: Extracellular Space => Cytoplasm
Selenocysteine: Extracellular Space => Cytoplasm
Ammonia: Cytosol => Mitochondrial Matrix
β-Alanine: Extracellular Space => Cytoplasm
Betaine: Extracellular Space => Mitochondrion
Choline: Extracellular Space => Mitochondrion
Biotin: Extracellular Space => Cytoplasm
Biocytin: Cytoplasm => Extracellular Space
Butyric acid: Cytoplasm => Mitochondrial Matrix
4-Trimethylammoniobutanoic acid: Cytoplasm => Liver, Cytoplasm
Acetaldehyde: Liver, Endoplasmic Reticulum Lumen => Liver, Cytoplasm
Ethanol: Liver, Cytoplasm => Liver, Endoplasmic Reticulum Lumen
Acetic acid: Liver, Cytoplasm => Cytoplasm
L-Palmitoylcarnitine: Cytoplasm => Mitochondrial Matrix
Tetrahydrofolic acid: Cytoplasm => Mitochondrion
Acetone: Mitochondrion => Cytoplasm
Acetone: Cytoplasm => Extracellular Space
Epinephrine: Adrenal Medulla, Cytosol => Extracellular Space
Acebutolol: Blood Vessel => Nervous System, Neuron, Synapse
Oxalacetic acid: Mitochondrial Intermembrane Space => Cytosol
Norepinephrine: Sympathetic Nervous System, Neuron, Cytoplasm => Extracellular Space
Pyridoxal: Extracellular Space => Cytosol
Pyridoxamine: Extracellular Space => Cytosol
Hydrogen peroxide: Extracellular Space => Blood Vessel
Aldosterone: Adrenal Medulla, Extracellular Space => Blood Vessel
D-Fructose: Extracellular Space => Cytosol
α-D-Glucose: Extracellular Space => Cytosol
Glycogen: Extracellular Space => Cytosol
D-Maltose: Extracellular Space => Cytosol
Phosphate: Endoplasmic Reticulum => Cytosol
Progesterone: Endoplasmic Reticulum => Cytoplasm
Phosphoenolpyruvic acid: Mitochondrial Matrix => Cytosol
Prothrombin and coagulation factors VII, IX and X: Liver => Blood Vessel
Hydrogen carbonate: Extracellular Space => Cytosol
Hydrogen carbonate: Cytosol => Extracellular Space
Caproic acid: Cytosol => Mitochondrial Matrix
L-Threonine: Extracellular Space => Cytosol
2-Ketobutyric acid: Cytosol => Mitochondrion
Cholesterol: Extracellular Space => Liver
CE(22:2(13Z,16Z)): Extracellular Space => Liver
Enalaprilat: Liver => Extracellular Space
Benazeprilat: Liver => Extracellular Space
Ramiprilat: Liver => Extracellular Space
Trandolaprilat: Liver => Extracellular Space
Renin: Kidney => Blood Vessel
Angiotensinogen: Liver => Blood Vessel
L-Tryptophan: Extracellular Space => Cytosol
Beta-endorphin: Neuron => Neuron, Extracellular Space
Norepinephrine: Neuron => Neuron, Extracellular Space
Serotonin: Neuron => Neuron, Extracellular Space
Dopamine: Neuron => Neuron, Extracellular Space
DHAP(18:0e): Peroxisome => Endoplasmic Reticulum
Gefitinib: Extracellular Space => Cytosol
Diltiazem: Blood Vessel => Cardiomyocyte, Cell Membrane
Verapamil: Blood Vessel => Cardiomyocyte, Cell Membrane
β-D-Glucose: Blood Vessel => Liver
Coproporphyrinogen III: Cytosol => Mitochondrion
Protoporphyrin IX: Mitochondrial Inner Membrane => Mitochondrial Matrix
Heme: Mitochondrial Matrix => Cytosol
Clopidogrel: Intestine, Epithelial Cell => Liver
D-Glucose: Blood Vessel => Liver
Doxorubicin: Cytoplasm <=> Mitochondrion
Doxorubicin-semiquinone: Mitochondrion <=> Cytoplasm
Nuclear factor NF-kappa-B p105 subunit: Cytosol => Nucleus; Nuclear factor NF-kappa-B p100 subunit: Cytosol => Nucleus
Insulin: Pancreas, Beta cell, Cytoplasm => Extracellular Space
Phosphate: Cytosol => Mitochondrial Outer Membrane
Adenosine triphosphate: Mitochondrial Outer Membrane => Cytosol
Adenosine diphosphate: Cytosol => Mitochondrial Outer Membrane
Glycerol 3-phosphate: Mitochondrial Intermembrane Space => Cytosol
Dihydroxyacetone phosphate: Mitochondrial Intermembrane Space => Cytosol
Endoxifen: Liver, Cytoplasm => Breast, Cytoplasm
4-Hydroxytamoxifen: Liver, Cytoplasm => Breast, Cytoplasm
Phenylacetylglutamine: Cytosol => Kidney
Cilazaprilat: Liver => Blood Vessel
Fosinoprilat: Liver => Blood Vessel
Moexiprilat: Liver => Blood Vessel
Perindoprilat: Liver => Blood Vessel
Quinaprilat: Liver => Blood Vessel
Spiraprilat: Liver => Blood Vessel
Etoposide catechol: Cytoplasm <=> Extracellular Space
Etoposide ortho-quinone: Cytoplasm <=> Extracellular Space
Thyroglobulin: Cytosol => Extracellular Space
Teniposide catechol derivative: Liver, Cytoplasm => Extracellular Space
Teniposide: Liver, Cytoplasm => Extracellular Space
[thyroglobulin]-3,5,3'-triiodo-L-thyronine: Extracellular Space => Cytosol
[thyroglobulin]-thyroxine: Extracellular Space => Cytosol
Thyroxine: Cytosol => Extracellular Space
3,5-Diiodo-L-tyrosine: Cytosol => Extracellular Space
Liothyronine: Cytosol => Extracellular Space
Aldophosphamide: Liver, Cytoplasm => Cytoplasm
Aldoifosfamide: Liver, Cytoplasm => Cytoplasm
[Prothrombin]-Methylmalonic acid: Cytosol => Extracellular Space
Epinephrine: Kidney => Brain, Cytoplasm
Thyroglobulin with L-Tyrosine: Nucleus => Cytoplasm
Lidocaine: Liver, Endoplasmic Reticulum Membrane => Extracellular Space
Morphine: Liver, Cytoplasm => Extracellular Space
Desipramine: Liver, Hepatocyte, Cytosol => Extracellular Space
Methadone: Liver, Cytoplasm => Extracellular Space
3-Methylhistidine: Muscle, Myocyte, Cytoplasm => Blood Vessel
3-Methylhistidine: Blood Vessel => Kidney
Adefovir Diphosphate : Liver, Hepatocyte, Cytosol => Liver, Hepatocyte, Nucleus
Adefovir Dipivoxil: Blood Vessel => Liver, Hepatocyte, Cytosol
Tenofovir Diphosphate: Blood Vessel, Cytoplasm => Nucleus
L-Glutamine: Cytosol => Mitochondrial Matrix
Temocaprilat: Liver => Extracellular Space
3 Sodium: Cytosol => Extracellular Space; 2 Potassium: Cytosol <= Extracellular Space
Water: Cytosol <=> Extracellular Space
Sodium: Extracellular Space => Cytosol; Potassium: Extracellular Space => Cytosol; 2 Chloride ion: Extracellular Space => Cytosol
Organic Anion: Cytosol => Extracellular Space
Chloride ion: Cytosol => Extracellular Space; Potassium: Cytosol => Extracellular Space
Organic Cation: Cytosol => Extracellular Space
D-Glucose: Liver, Hepatocyte, Cytosol => Blood Vessel